a (14S)-14-methylhexadecanoyl-[acp] (cpd48427) in ModelSEED biochemistry

formula C31H58N3O9PR2S, charge 0; SMILES *[NH2+][C@@H](COP(=O)([O-])OCC(C)(C)[C@@H](O)C(=O)NCCC(=O)NCCSC(=O)CCCCCCCCCCCC[C@@H](C)CC)C(*)=O

Synonyms: a (14S)-14-methylhexadecanoyl-[acyl-carrier-protein]

MetaCyc 14-Methylhexadecanoyl-ACPs

Consumed in:
- H2O + a (14S)-14-methylhexadecanoyl-[acp] <=> H+ + ACP + (14S)-14-methylhexadecanoate (rxn57403)
- NAD + a (14S)-14-methylhexadecanoyl-[acp] <=> NADH + H+ + a (2E,14S)-14-methylhexadec-2-enoyl-[acp] (rxn58022)
- NADP + a (14S)-14-methylhexadecanoyl-[acp] <=> NADPH + H+ + a (2E,14S)-14-methylhexadec-2-enoyl-[acp] (rxn58184)